TCOF1: innate immunity interactions
Curated in InnateDB. Organism: Homo sapiens.

GRK5 physically associates with TCOF1 (physical association). pull down, epithelial cell, breast adenocarcinoma cell line, PMID 22952844